tridiphane
Homo sapiens, Comparative Toxicogenomics Database, MeSH C051460

Effects on cell and tissue processes:
- [aristolochic acid I affects cellular metabolic process] which results in increased abundance of tridiphane, in Kidney, Cell Line (PMID 33212167)
